Reaction: H(+) + formate + hydroxymethylphosphonate = 2-hydroxyethylphosphonate + O2
Mass and charge balanced.

The same reaction in each source database:
- KEGG: 2-Hydroxyethylphosphonate + Oxygen <=> Hydroxymethylphosphonate + Formate
- MetaCyc: 2-hydroxyethylphosphonate + dioxygen => H+ + (hydroxymethyl)phosphonate + formate
- Rhea: 2-hydroxyethylphosphonate + O2 = hydroxymethylphosphonate + formate + H(+)
- ModelSEED: O2 + 2-Hydroxyethylphosphonate = Formate + H+ + Hydroxymethylphosphonate

Names: 2-hydroxyethylphosphonate:O2 1,2-oxidoreductase (hydroxymethylphosphonate forming); RXN-10824.c; 2-hydroxyethylphosphonate dioxygenase
EC numbers: 1.13.11.72 (2-hydroxyethylphosphonate dioxygenase)
Source identifiers: KEGG R08864, MetaCyc RXN-10824, Rhea 34791, ModelSEED rxn21140
MetaNetX MNXR112356
